Organism: Azobacteroides pseudotrichonymphae genomovar. CFP2

Member: D-alanine--D-alanine ligase, gene ddl (CFPG_116), UniProt B6YQA7, EC 6.3.2.4
  2 D-alanine + ATP = D-alanyl-D-alanine + ADP + phosphate + H(+) [RHEA:11224]
  Cofactors: Mg(2+), Mn(2+)
  Location: Cytoplasm
  Function: Cell wall formation.
  Evidence for the pathway: by sequence model
Member: Phospho-N-acetylmuramoyl-pentapeptide-transferase, gene mraY (CFPG_738), UniProt B6YS29, EC 2.7.8.13
  UDP-N-acetyl-alpha-D-muramoyl-L-alanyl-gamma-D-glutamyl-meso-2,6-diaminopimeloyl-D-alanyl-D-alanine + di-trans,octa-cis-undecaprenyl phosphate = di-trans,octa-cis-undecaprenyl diphospho-N-acetyl-alpha-D-muramoyl-L-alanyl-D-glutamyl-meso-2,6-diaminopimeloyl-D-alanyl-D-alanine + UMP [RHEA:28386]
  Cofactors: Mg(2+)
  Location: Cell inner membrane; Multi-pass membrane protein
  Evidence for the pathway: by sequence model

Pathway: peptidoglycan biosynthesis (cell wall biogenesis) in Azobacteroides pseudotrichonymphae genomovar. CFP2.
